A KEGG ortholog group

Reactions catalysed
- D-Fructose 1,6-bisphosphate <=> Glycerone phosphate + D-Glyceraldehyde 3-phosphate (R01068)
- beta-D-Fructose 1,6-bisphosphate <=> Glycerone phosphate + D-Glyceraldehyde 3-phosphate (R01070)
- Sedoheptulose 1,7-bisphosphate <=> Glycerone phosphate + D-Erythrose 4-phosphate (R01829)
- D-Fructose 1-phosphate <=> Glycerone phosphate + D-Glyceraldehyde (R02568)

Pathways
- Glycolysis / Gluconeogenesis (map00010)
- Pentose phosphate pathway (map00030)
- Fructose and mannose metabolism (map00051)
- Methane metabolism (map00680)
- Carbon fixation in photosynthetic organisms (map00710)
- Metabolic pathways (map01100)
- Biosynthesis of secondary metabolites (map01110)
- Microbial metabolism in diverse environments (map01120)
- Carbon metabolism (map01200)
- Biosynthesis of amino acids (map01230)

Modules
- Glycolysis (Embden-Meyerhof pathway), glucose => pyruvate (M00001)
- Gluconeogenesis, oxaloacetate => fructose-6P (M00003)
- Reductive pentose phosphate cycle (Calvin cycle) (M00165)
- Formaldehyde assimilation, xylulose monophosphate pathway (M00344)
- Formaldehyde assimilation, ribulose monophosphate pathway (M00345)

Functional classification
- Enzymes > 4. Lyases > 4.1  Carbon-carbon lyases > 4.1.2  Aldehyde-lyases > 4.1.2.13  fructose-bisphosphate aldolase

This ortholog is fructose-bisphosphate aldolase, class II.
KEGG ortholog K01624
Symbol: FBA, fbaA
EC: 4.1.2.13

Genes in model organisms
- Saccharomyces cerevisiae (budding yeast): FBA1
- Escherichia coli K-12 MG1655: fbaA
- Bacillus subtilis subsp. subtilis 168: fbaA
- Schizosaccharomyces pombe (fission yeast): fba1
- Mycobacterium tuberculosis H37Rv: fba
- Pseudomonas aeruginosa PAO1: fda
- Synechocystis sp. PCC 6803: cbbA

Cross-references
- COG: COG0191
- GO: 0004332

References
- Alefounder PR et al. Cloning, sequence analysis and over-expression of the gene for the class II fructose 1,6-bisphosphate aldolase of Escherichia coli. Biochem J 257:529-34 (1989) PMID:2649077
- Zgiby SM et al. Exploring substrate binding and discrimination in fructose1, 6-bisphosphate and tagatose 1,6-bisphosphate aldolases. Eur J Biochem 267:1858-68 (2000) doi:10.1046/j.1432-1327.2000.01191.x
